ARFGEF2 (ADP-ribosylation factor guanine nucleotide-exchange factor 2 (brefeldin A-inhibited))
Signalling relations curated in SPIKE. Organism: Homo sapiens.

- Member of: GEFs (family)
- Upstream: ATM regulates (effect not stated) ARFGEF2 by phosphorylation [Matsuoka 2007, PMID 17525332]
- Interacts with: PRPF40A (IP) [PMID 15231748, 16713569]